Thermodynamics of the reactions of cholesterol oxidase and catalase (EC 1.1.3.6 & 1.1.3.6), NIST TECRDB

cholesterol(aq) + 1/2 O2(aq) = cholest-4-en-3-one(aq) + H2O(l)
  McGuinness E.T.; Brown H.D.; Chattopadhyay S.K.; Chen F.; Biochim. Biophys. Acta; 530 247 (1978). Method: calorimetry. Buffer: phosphate (0.067 mol dm-3).
  - ΔH -214 kJ/mol, T 303.15 K, pH 7.0
cholesterol(aq) + 1/2 O2(aq) = cholest-4-en-3-one(aq) + H2O(l)
  Rehak N.N.; Young D.S.; Clin. Chem. (Winston-Salem N.C.); 28 2235 (1982). Method: calorimetry. Buffer: phosphate.
  - ΔH -153.4 kJ/mol, T 303.15 K, pH 6.9